Protein pupylation in Streptomyces coelicolor (strain ATCC BAA-471 / A3(2) / M145)

Class: Protein modification

Member: Pup--protein ligase, gene pafA (SCO1640), UniProt Q9RJ61, EC 6.3.1.19
  ATP + [prokaryotic ubiquitin-like protein]-L-glutamate + [protein]-L-lysine = ADP + phosphate + N(6)-([prokaryotic ubiquitin-like protein]-gamma-L-glutamyl)-[protein]-L-lysine.
  Evidence for the pathway: by sequence model
